MNXR190293: phytoene desaturase (lycopene-forming)

Reaction: 4 AH2 + all-trans-lycopene = 15-cis-phytoene + 4 A
Not balanced or not checked.
EC numbers: 1.3.99.31 (phytoene desaturase (lycopene-forming))

The same reaction in each source database:
- Rhea 15585: 15-cis-phytoene + 4 A = all-trans-lycopene + 4 AH2
